12-LIPOXYGENASE AND THE REGULATION OF HYPOXIA-INDUCIBLE FACTOR IN PROSTATE CANCER CELLS
12-LIPOXYGENASE AND THE REGULATION OF HYPOXIA-INDUCIBLE FACTOR IN PROSTATE CANCER CELLS. Sriram Krishnamoorthy, et al. Exp Cell Res. ;316(10):1706-1715. PMC3420817, F6

12-LOX generates 12(S)-HETE by its enzymatic activity on cell membrane arachidonic acid. 12(S)-HETE, being a lipid molecule, can freely diffuse across the cell membrane and bind to the cell membrane receptors, triggering intracellular signaling pathways. The present study has shown that 12-LOX and 12(S)-HETE are capable of upregulating HIF-1α mRNA levels, protein level, and functional activity. In addition to the effect on the transcriptional pathway, 12-LOX was also found to modulate HIF-1α via the PI3K-Akt-mTOR pathway, which is antagonized by the tumor suppressor PTEN. Transcriptional and post transcriptional pathways activated by 12-LOX may be sufficient to overcome the loss of HIF-1α protein by degradation thereby, enhancing the availability of functionally active protein, which can activate transcription of downstream genes such as VEGF and in turn prostate cancer angiogenesis.

Text mining of the figure suggests these Homo sapiens genes: PTEN, MTOR, HIF1A
